Equation: L-valine + H(+) = 2-methylpropan-1-amine + CO2
Left side:
- L-valine [L-valine zwitterion]: CHEBI:57762; formula C5H11NO2, charge 0; SMILES CC(C)[C@H]([NH3+])C(=O)[O-]
- H(+) [hydron]: CHEBI:15378; formula H, charge 1; SMILES [H+]
Right side:
- 2-methylpropan-1-amine [2-methylpropanaminium]: CHEBI:57601; formula C4H12N, charge 1; SMILES CC(C)C[NH3+]
- CO2 [carbon dioxide]: CHEBI:16526; formula CO2, charge 0; SMILES O=C=O
Reaction SMILES (left to right): CC(C)[C@H]([NH3+])C(=O)[O-].[H+]>>CC(C)C[NH3+].O=C=O
Status: approved, chemically balanced.

Literature: PMID:13918558

Enzyme classification: EC 4.1.1.14, valine decarboxylase
Gene Ontology function: GO:0050390 valine decarboxylase activity
Cross-references: MetaCyc VALINE-DECARBOXYLASE-RXN; KEGG R01437
Rhea entry RHEA:18989.
